Target: GPR84
Organism: Homo sapiens
Identifier: Q9NQS5
Protein name: G protein-coupled receptor 84

Regulation collected from pathway and interaction resources:
ADCYAP1 (Pituitary adenylate cyclase-activating polypeptide) acts on GPR84 [CellTalkDB, Reactome; PMID 32196115]
ADM (Pro-adrenomedullin) acts on GPR84 [CellTalkDB, Reactome; PMID 32196115]
ADM2 (Protein ADM2) acts on GPR84 [CellTalkDB, Reactome; PMID 32196115]
AVP (Vasopressin-neurophysin 2-copeptin) acts on GPR84 [CellTalkDB, Reactome; PMID 32196115]
CALCA (Calcitonin) acts on GPR84 [CellTalkDB, Reactome; PMID 32196115]
CALCA (Calcitonin gene-related peptide 1) acts on GPR84 [CellTalkDB, Reactome; PMID 32196115]
CALCB (Calcitonin gene-related peptide 2) acts on GPR84 [CellTalkDB, Reactome; PMID 32196115]
CGA (Glycoprotein hormones alpha chain) acts on GPR84 [CellTalkDB, Reactome; PMID 32196115]
CRH (Corticotropin-releasing hormone) acts on GPR84 [CellTalkDB, Reactome; PMID 32196115]
FSHB (Follitropin subunit beta) acts on GPR84 [CellTalkDB, Reactome; PMID 32196115]
GCG (Pro-glucagon) acts on GPR84 [CellTalkDB, Reactome; PMID 32196115]
GHRH (Somatoliberin) acts on GPR84 [CellTalkDB, Reactome; PMID 32196115]
GIP (Gastric inhibitory polypeptide) acts on GPR84 [CellTalkDB, Reactome; PMID 32196115]
IAPP (Islet amyloid polypeptide) acts on GPR84 [CellTalkDB, Reactome; PMID 32196115]
INSL3 (Insulin-like 3) acts on GPR84 [CellTalkDB, Reactome; PMID 32196115]
LHB (Lutropin subunit beta) acts on GPR84 [CellTalkDB, Reactome; PMID 32196115]
NPS (Neuropeptide S) acts on GPR84 [CellTalkDB, Reactome; PMID 32196115]
POMC (Pro-opiomelanocortin) acts on GPR84 [CellTalkDB, Reactome; PMID 32196115]
PTH (Parathyroid hormone) acts on GPR84 [CellTalkDB, Reactome; PMID 32196115]
PTH2 (Tuberoinfundibular peptide of 39 residues) acts on GPR84 [CellTalkDB, Reactome; PMID 32196115]
PTHLH (Parathyroid hormone-related protein) acts on GPR84 [CellTalkDB, Reactome; PMID 32196115]
RLN2 (Prorelaxin H2) acts on GPR84 [CellTalkDB, Reactome; PMID 32196115]
RLN3 (Relaxin-3) acts on GPR84 [CellTalkDB, Reactome; PMID 32196115]
SCT (Secretin) acts on GPR84 [CellTalkDB, Reactome; PMID 32196115]
TSHB (Thyrotropin subunit beta) acts on GPR84 [CellTalkDB, Reactome; PMID 32196115]
VIP (VIP peptides) acts on GPR84 [CellTalkDB, Reactome; PMID 32196115]
AR (Androgen receptor) regulates transcription of GPR84 [HTRIdb; PMID 20610535]

Intercellular roles and location: cell surface, extracellular, intracellular, plasma membrane, plasma membrane transmembrane, receptor, transmembrane
SIGNOR pathways: GPCR_CRC